B2M (beta-2-microglobulin)
Signalling relations curated in SPIKE. Organism: Homo sapiens.

- Upstream: NFkB activates (+) B2M by transcription regulation [Drew 1993, PMID 8468472] [Li 2002, PMID 12221085]
- Interacts with: TFRC (Y2H) [PMID 17145710]; HLA-E (IP) [PMID 16189514]; HLA-G (IP) [PMID 16189514]; HLA-B (IP) [PMID 8624811, 16189514]; HLA-C (IP) [PMID 10429675, 16189514]; HLA-A (IP) [PMID 1448153, 16189514]; HFE (Y2H) [PMID 17145710]; FCGRT [PMID 10933786]; PRSS23 (IP) [PMID 16169070]; TAP1 (Y2H) [PMID 17145710]; CD1A (IP) [PMID 16189514]; CD1B (Y2H) [PMID 12118248, 17145710]; CD1D (IP) [PMID 16189514]; LILRB1 (IP) [PMID 16189514]; VCL (IP) [PMID 16189514]; BAG6 (IP) [PMID 16169070, 16713569]